fumigaclavine biosynthesis

Organisms with evidence: Aspergillus fumigatus
Source: MetaCyc
The source copy stores no step order; order and directions below are inferred from shared metabolites.

Identifier: PWY-7059
Pathway class: Indole Alkaloid Biosynthesis
Expected taxonomic range: Eurotiales

Reactions in order:
1. chanoclavine-I aldehyde + NADPH + H+ => dihydrochanoclavine-I aldehyde + NADP+ (EC 1.3.1.100; RXN-13476)
   enzyme: chanoclavine-I aldehyde dehydrogenase [Aspergillus fumigatus], encoded by fgaOx3 (AFUA_2G17960); cofactors: FMN
2. dihydrochanoclavine-I aldehyde => 6,8-dimethyl-6,7-didehydroergoline + H2O (RXN-13477; spontaneous)
3. 6,8-dimethyl-6,7-didehydroergoline + NADH + H+ => festuclavine + NAD+ (EC 1.5.1.44; RXN-13478)
   enzyme: festuclavine synthase [Aspergillus fumigatus], encoded by fgaFS (AFUA_2G17970)
4. festuclavine => fumigaclavine B (RXN-13479)
   no enzyme is linked to this step in the database
5. fumigaclavine B + acetyl-CoA => fumigaclavine A + coenzyme A (EC 2.3.1.205; RXN-11366)
   enzyme: fumigaclavine C acetyltransferase [Aspergillus fumigatus], encoded by FgaAT (AFUA_2G18020)
6. fumigaclavine A + prenyl diphosphate => fumigaclavine C + diphosphate (EC 2.5.1.100; RXN-11367)
   enzyme: fumigaclavine A dimethylallyltransferase [Aspergillus fumigatus], encoded by FgaPT1 (AFUA_2G17990); inhibited by Mn2+, Zn2+

Genes (4): fgaOx3, fgaFS, FgaAT, FgaPT1
